An enzyme

Reaction:
- dihydrophloroglucinol + NADP+ = phloroglucinol + NADPH + H+

Reactions in KEGG:
- Dihydrophloroglucinol + NADP+ <=> Phloroglucinol + NADPH + H+ (R05308)

Substrates:
- dihydrophloroglucinol; NADP+

Products:
- phloroglucinol; NADPH; H+

Pathways:
- Aminobenzoate degradation (map00627)
- Microbial metabolism in diverse environments (map01120)

Name of this enzyme: phloroglucinol reductase
EC 1.3.1.57
Class: Oxidoreductases > Acting on the CH-CH group of donors > With NAD+ or NADP+ as acceptor
Systematic name: dihydrophloroglucinol:NADP+ oxidoreductase

Comment:
- Involved in the gallate anaerobic degradation pathway in bacteria.

History:
- EC 1.3.1.57 created 2000

References:
- Haddock JD and Ferry JG. Purification and properties of phloroglucinol reductase from Eubacterium oxidoreducens G-41. J Biol Chem 264:4423-7 (1989) PMID:2925649
